Relations of Homo sapiens KRTAP9-6 in Comparative Toxicogenomics Database, through Pathway Commons

KRTAP9-6 is affected by cadmium atom [PMID 35301059].